RHEA:56148: sn-glycerol 3-phosphocholine + hexadecanoyl-CoA = hexadecanoyl-sn-glycero-3-phosphocholine + CoA

Left side:
- sn-glycerol 3-phosphocholine [choline alfoscerate]: CHEBI:16870; formula C8H20NO6P, charge 0; SMILES C[N+](C)(C)CCOP(=O)([O-])OC[C@H](O)CO
- hexadecanoyl-CoA [palmitoyl-CoA(4−)]: CHEBI:57379; formula C37H62N7O17P3S, charge -4; SMILES CCCCCCCCCCCCCCCC(=O)SCCNC(=O)CCNC(=O)[C@H](O)C(C)(C)COP(=O)([O-])OP(=O)([O-])OC[C@H]1O[C@@H](n2cnc3c(N)ncnc32)[C@H](O)[C@@H]1OP(=O)([O-])[O-]
Right side:
- hexadecanoyl-sn-glycero-3-phosphocholine [lysophosphatidylcholine 16:0]: CHEBI:64563; formula C24H50NO7P, charge 0; SMILES [1*]OC[C@H](COP(=O)([O-])OCC[N+](C)(C)C)O[2*]
- CoA [coenzyme A(4−)]: CHEBI:57287; formula C21H32N7O16P3S, charge -4; SMILES CC(C)(COP(=O)([O-])OP(=O)([O-])OC[C@H]1O[C@@H](n2cnc3c(N)ncnc32)[C@H](O)[C@@H]1OP(=O)([O-])[O-])[C@@H](O)C(=O)NCCC(=O)NCCS
Reaction SMILES (left to right): C[N+](C)(C)CCOP(=O)([O-])OC[C@H](O)CO.CCCCCCCCCCCCCCCC(=O)SCCNC(=O)CCNC(=O)[C@H](O)C(C)(C)COP(=O)([O-])OP(=O)([O-])OC[C@H]1O[C@@H](N2C=NC3=C2N=CN=C3N)[C@H](O)[C@@H]1OP(=O)([O-])[O-]>>[1*]OC[C@]([H])(COP(=O)([O-])OCC[N+](C)(C)C)O[2*].CC(C)(COP(=O)([O-])OP(=O)([O-])OC[C@H]1O[C@@H](N2C=NC3=C2N=CN=C3N)[C@H](O)[C@@H]1OP(=O)([O-])[O-])[C@@H](O)C(=O)NCCC(=O)NCCS
Status: approved, chemically balanced.
Specific form of: sn-glycerol 3-phosphocholine + an acyl-CoA = a monoacyl-sn-glycero-3-phosphocholine + CoA (RHEA:58460)

Enzymes curated in Swiss-Prot (2 proteins, 2 organisms):
- Ricinus communis (Castor bean): GPC1, Glycerophosphocholine acyltransferase 1 (B9RK42; physiological direction left-to-right; experimental; PMID:27758859)
- Saccharomyces cerevisiae (strain ATCC 204508 / S288c) (Baker's yeast): GPC1, Glycerophosphocholine acyltransferase 1 (P48236; physiological direction left-to-right; experimental; PMID:27758859)

Literature: PMID:27758859
